ModelSEED biochemistry: compounds

3'-Demethoxypiplartine (cpd07330): formula C16H17NO4, charge 0, mass 289.0; SMILES COc1ccc(/C=C/C(=O)N2CCC=CC2=O)cc1OC; InChIKey GZWWKXIXYHBDDX-VQHVLOKHSA-N; KEGG C10444
1,3-Dicaffeoylquinic acid (cpd07331): formula C25H23O12, charge -1, mass 515.0; SMILES O=C(/C=C/c1ccc(O)c(O)c1)O[C@@H]1C[C@@](OC(=O)/C=C/c2ccc(O)c(O)c2)(C(=O)[O-])C[C@@H](O)[C@@H]1O; InChIKey YDDUMTOHNYZQPO-RVXRWRFUSA-M; synonyms 1,5-dicaffeoylquinate; 1,5-dicaffeoylquinic acid; Cynarin; cynarin; KEGG C10445; MetaCyc CPD-23390
Diferulic acid (cpd07332): formula C20H16O8, charge -2, mass 384.0; SMILES COc1cc(/C=C/C(=O)[O-])cc(-c2cc(/C=C/C(=O)[O-])cc(OC)c2O)c1O; InChIKey LBQZVWQOPFFQJI-GGWOSOGESA-L; KEGG C10446
Dillapiol (cpd07335): formula C12H14O4, charge 0, mass 222.0; SMILES C=CCc1cc2c(c(OC)c1OC)OCO2; InChIKey LIKYNOPXHGPMIH-UHFFFAOYSA-N; synonyms Dillapiole; KEGG C10449
Echinacoside (cpd07336): formula C35H46O20, charge 0, mass 786.0; SMILES C[C@@H]1O[C@@H](O[C@@H]2[C@@H](O)[C@H](OCCc3ccc(O)c(O)c3)O[C@H](CO[C@@H]3O[C@H](CO)[C@@H](O)[C@H](O)[C@H]3O)[C@H]2OC(=O)/C=C/c2ccc(O)c(O)c2)[C@H](O)[C@H](O)[C@H]1O; InChIKey FSBUXLDOLNLABB-ISAKITKMSA-N; KEGG C10450, G01379
Elemicin (cpd07337): formula C12H16O3, charge 0, mass 208.0; SMILES C=CCc1cc(OC)c(OC)c(OC)c1; InChIKey BPLQKQKXWHCZSS-UHFFFAOYSA-N; KEGG C10451
Estragole (cpd07338): formula C10H12O, charge 0, mass 148.0; SMILES C=CCc1ccc(OC)cc1; InChIKey ZFMSMUAANRJZFM-UHFFFAOYSA-N; synonyms 1-Methoxy-4-(2-propenyl)benzene; Methylchavicol; methylchavicol; KEGG C10452; MetaCyc CPD-6484; reaction: S-Adenosyl-L-methionine + Chavicol <=> S-Adenosyl-homocysteine + H+ + Estragole (rxn24201)
O-Methyleugenol (cpd07340): formula C11H14O2, charge 0, mass 178.0; SMILES C=CCc1ccc(OC)c(OC)c1; InChIKey ZYEMGPIYFIJGTP-UHFFFAOYSA-N; synonyms Eugenol methyl ether; Methyleugenol; methyleugenol; KEGG C10454; MetaCyc CPD-6482; reaction: S-Adenosyl-L-methionine + Eugenol <=> S-Adenosyl-homocysteine + H+ + O-Methyleugenol (rxn24200)
Fagaramide (cpd07341): formula C14H17NO3, charge 0, mass 247.0; SMILES CC(C)CNC(=O)/C=C/c1ccc2c(c1)OCO2; InChIKey WKWYNAMJWDRHBP-GQCTYLIASA-N; KEGG C10455
Forsythiaside (cpd07342): formula C29H36O15, charge 0, mass 624.0; SMILES C[C@@H]1O[C@@H](OC[C@H]2O[C@@H](OCCc3ccc(O)c(O)c3)[C@H](O)[C@@H](O)[C@@H]2OC(=O)/C=C/c2ccc(O)c(O)c2)[C@H](O)[C@H](O)[C@H]1O; InChIKey DTOUWTJYUCZJQD-UJERWXFOSA-N; KEGG C10456
Homoferreirin (cpd07343): formula C17H16O6, charge 0, mass 316.0; SMILES COc1ccc([C@@H]2COc3cc(O)cc(O)c3C2=O)c(OC)c1; InChIKey LMLDNMHDNFCNCW-LBPRGKRZSA-N; KEGG C10457; MetaCyc CPD-4569
Furcatin (cpd07344): formula C20H28O10, charge 0, mass 428.0; SMILES C=CCc1ccc(O[C@@H]2O[C@H](CO[C@@H]3OC[C@](O)(CO)[C@H]3O)[C@@H](O)[C@H](O)[C@H]2O)cc1; InChIKey HLTAEJNADMCLOV-LTRJMQNCSA-N; synonyms (2R,3S,4S,5R,6S)-2-[[(2R,3R,4R)-3,4-dihydroxy-4-(hydroxymethyl)oxolan-2-yl]oxymethyl]-6-(4-prop-2-enylphenoxy)oxane-3,4,5-triol; p-allylphenyl 6-O-beta-D-apiofuranosyl-beta-D-glucopyranoside; KEGG C10458; MetaCyc CPD-14703; reaction: Chavicol + beta-D-apiofuranosyl-(1->6)-D-glucose => H2O + Furcatin (rxn44537)
[6]-Gingerdione (cpd07345): formula C17H24O4, charge 0, mass 292.0; SMILES CCCCCC(=O)CC(=O)CCc1ccc(O)c(OC)c1; InChIKey KMNVXQHNIWUUSE-UHFFFAOYSA-N; synonyms Gingerdione; KEGG C10459
Gingerenone A (cpd07346): formula C21H24O5, charge 0, mass 356.0; SMILES COc1cc(CC/C=C/C(=O)CCc2ccc(O)c(OC)c2)ccc1O; InChIKey FWDXZNKYDTXGOT-GQCTYLIASA-N; KEGG C10460
4-Hydroxyhomopterocarpin (cpd07347): formula C17H16O5, charge 0, mass 300.0; SMILES COc1ccc2c(c1)O[C@H]1c3ccc(OC)c(O)c3OC[C@@H]21; InChIKey YHSXPHNOIMTWTH-LRDDRELGSA-N; KEGG C10461
Grandidentatin (cpd07349): formula C21H28O9, charge 0, mass 424.0; SMILES O=C(/C=C/c1ccc(O)cc1)O[C@H]1[C@H](O[C@@H]2CCCC[C@@H]2O)O[C@H](CO)[C@@H](O)[C@@H]1O; InChIKey ZTMPDTJBTNGZJH-QMZLQNRASA-N; KEGG C10463
12a-Hydroxyrotenone (cpd07350): formula C23H22O7, charge 0, mass 410.0; SMILES C=C(C)[C@H]1Cc2c(ccc3c2O[C@@H]2COc4cc(OC)c(OC)cc4[C@]2(O)C3=O)O1; InChIKey JFVKWCYZKMUTLH-AYPBNUJASA-N; synonyms 12-Hydroxyrotenone; [1]benzopyrano[3,4-b]furo[2,3-h][1]benzopyran-6(6aH)-one, 1,2,12,12a-tetrahydro-6a-hydroxy-8,9-dimethoxy-2-(1-methylethenyl)-, (2R,6aR,12aR)-; rotenalone; rotenolon I; rotenolone; rotenolone I; KEGG C10464; MetaCyc CPD-12167; reaction: Rotenone => 12a-Hydroxyrotenone (rxn21496)
Iridin (cpd07351): formula C24H26O13, charge 0, mass 522.0; SMILES COc1cc(-c2coc3cc(O[C@@H]4O[C@H](CO)[C@@H](O)[C@H](O)[C@H]4O)c(OC)c(O)c3c2=O)cc(O)c1OC; InChIKey LNQCUTNLHUQZLR-OZJWLQQPSA-N; KEGG C10465
Hellicoside (cpd07352): formula C29H36O17, charge 0, mass 656.0; SMILES O=C(/C=C/c1ccc(O)c(O)c1)O[C@H]1[C@H](O[C@@H]2O[C@H](CO)[C@@H](O)[C@H](O)[C@H]2O)[C@@H](O)[C@H](OC[C@@H](O)c2ccc(O)c(O)c2)O[C@@H]1CO; InChIKey IKASMYQBXBUEQS-AEAUTZEXSA-N; KEGG C10466
Isochlorogenic acid b (cpd07354): formula C25H23O12, charge -1, mass 515.0; SMILES O=C(/C=C/c1ccc(O)c(O)c1)O[C@@H]1[C@H](O)C[C@@](O)(C(=O)[O-])C[C@H]1OC(=O)/C=C/c1ccc(O)c(O)c1; InChIKey UFCLZKMFXSILNL-PSEXTPKNSA-M; synonyms 3,4-dicaffeoylquinate; 3,4-dicaffeoylquinic acid; KEGG C10468; MetaCyc CPD-23312
Isoferulic acid (cpd07356): formula C10H9O4, charge -1, mass 193.0; SMILES COc1ccc(/C=C/C(=O)[O-])cc1O; InChIKey QURCVMIEKCOAJU-HWKANZROSA-M; synonyms (2E)-3-(3-hydroxy-4-methoxyphenyl)prop-2-enoate; 3-hydroxy-4-methoxycinnamate; hesperetic acid; isoferulate; KEGG C10470; MetaCyc CPD-23420
Irisolidone (cpd07357): formula C17H14O6, charge 0, mass 314.0; SMILES COc1ccc(-c2coc3cc(O)c(OC)c(O)c3c2=O)cc1; InChIKey VOOFPOMXNLNEOF-UHFFFAOYSA-N; KEGG C10471
Isosafrole (cpd07358): formula C10H10O2, charge 0, mass 162.0; SMILES C/C=C/c1ccc2c(c1)OCO2; InChIKey VHVOLFRBFDOUSH-NSCUHMNNSA-N; KEGG C10472
Jionoside B1 (cpd07359): formula C37H50O20, charge 0, mass 814.0; SMILES COc1ccc(CCO[C@@H]2O[C@H](CO[C@@H]3O[C@H](CO)[C@H](O)[C@H](O)[C@H]3O)[C@@H](OC(=O)/C=C/c3ccc(O)c(OC)c3)[C@H](O[C@@H]3O[C@@H](C)[C@H](O)[C@@H](O)[C@H]3O)[C@H]2O)cc1O; InChIKey FXFHFOSEURHWMO-AQHLZYGVSA-N; KEGG C10473
Lusitanicoside (cpd07360): formula C21H30O10, charge 0, mass 442.0; SMILES C=CCc1ccc(O[C@@H]2O[C@H](CO[C@@H]3O[C@@H](C)[C@H](O)[C@@H](O)[C@H]3O)[C@@H](O)[C@H](O)[C@H]2O)cc1; InChIKey DAELTTGCCPRYTP-ZLQZEYEISA-N; KEGG C10474
4-Methoxycinnamaldehyde (cpd07361): formula C10H10O2, charge 0, mass 162.0; SMILES COc1ccc(/C=C/C=O)cc1; InChIKey AXCXHFKZHDEKTP-NSCUHMNNSA-N; synonyms p-Methoxycinnamaldehyde; KEGG C10475
Ethyl p-methoxycinnamate (cpd07362): formula C12H14O3, charge 0, mass 206.0; SMILES CCOC(=O)/C=C/c1ccc(OC)cc1; InChIKey DHNGCHLFKUPGPX-RMKNXTFCSA-N; synonyms p-Methoxycinnamic acid ethyl ester; KEGG C10476
Methyl caffeate (cpd07363): formula C10H10O4, charge 0, mass 194.0; SMILES COC(=O)/C=C/c1ccc(O)c(O)c1; InChIKey OCNYGKNIVPVPPX-HWKANZROSA-N; KEGG C10477
Isomethyleugenol (cpd07364): formula C11H14O2, charge 0, mass 178.0; SMILES C/C=C/c1ccc(OC)c(OC)c1; InChIKey NNWHUJCUHAELCL-SNAWJCMRSA-N; synonyms (E)-methyl isoeugenol; 1,2-dimethoxy-4-[(1E)-prop-1-en-1-yl]benzene; 4-trans-Propenylveratrole; Methylisoeugenol; trans-4-Propenylveratrole; trans-Methylisoeugenol; trans-isomethyleugenol; KEGG C10478; MetaCyc ISOMETHYLEUGENOL; ChEBI 6877; reaction: S-Adenosyl-L-methionine + Isoeugenol <=> S-Adenosyl-homocysteine + H+ + Isomethyleugenol (rxn05007)
Myricoside (cpd07365): formula C34H44O19, charge 0, mass 756.0; SMILES C[C@@H]1O[C@@H](O[C@@H]2[C@@H](O)[C@H](OCCc3ccc(O)c(O)c3)O[C@H](CO)[C@H]2OC(=O)/C=C/c2ccc(O)c(O)c2)[C@H](O)[C@H](O[C@@H]2OC[C@](O)(CO)[C@H]2O)[C@H]1O; InChIKey KAKUSAKVVYFENV-SBLIKUSGSA-N; KEGG C10479
Myristicin (cpd07366): formula C11H12O3, charge 0, mass 192.0; SMILES C=CCc1cc(OC)c2c(c1)OCO2; InChIKey BNWJOHGLIBDBOB-UHFFFAOYSA-N; KEGG C10480
Orobanchoside (cpd07367): formula C29H34O15, charge 0, mass 640.0; SMILES C[C@@H]1O[C@@H](O[C@@H]2[C@H]3O[C@@H](c4ccc(O)c(O)c4)CO[C@@H]3O[C@H](CO)[C@H]2OC(=O)/C=C/c2ccc(O)c(O)c2)[C@H](O)[C@H](O)[C@H]1O; InChIKey FPOYEEKZOOLVJA-WLLRULDYSA-N; synonyms Crenatoside; KEGG C10481
[6]-Paradol (cpd07368): formula C17H26O3, charge 0, mass 278.0; SMILES CCCCCCCC(=O)CCc1ccc(O)c(OC)c1; InChIKey CZNLTCTYLMYLHL-UHFFFAOYSA-N; synonyms 3-Decanone, 1-(4-hydroxy-3-methoxyphenyl)-; 6-Paradol; KEGG C10482
Phaseolic acid (cpd07369): formula C13H10O8, charge -2, mass 294.0; SMILES O=C([O-])CC(OC(=O)/C=C/c1ccc(O)c(O)c1)C(=O)[O-]; InChIKey PMKQSEYPLQIEAY-DUXPYHPUSA-L; synonyms phaselate; phaselic acid; KEGG C10483; MetaCyc CPD-11724; reaction: L-Malate + Caffeoyl-CoA <=> CoA + Phaseolic acid (rxn21141)
Phenethyl caffeate (cpd07370): formula C17H16O4, charge 0, mass 284.0; SMILES O=C(/C=C/c1ccc(O)c(O)c1)OCCc1ccccc1; InChIKey SWUARLUWKZWEBQ-VQHVLOKHSA-N; synonyms Caffeic acid phenethyl ester; KEGG C10484
Plantamajoside (cpd07371): formula C29H36O16, charge 0, mass 640.0; SMILES O=C(/C=C/c1ccc(O)c(O)c1)O[C@H]1[C@H](O[C@@H]2O[C@H](CO)[C@@H](O)[C@H](O)[C@H]2O)[C@@H](O)[C@H](OCCc2ccc(O)c(O)c2)O[C@@H]1CO; InChIKey KFEFLPDKISUVNR-QJEHNBJNSA-N; KEGG C10485
Licoisoflavone A (cpd07372): formula C20H17O6, charge -1, mass 354.0; SMILES CC(C)=CCc1c(O)ccc(-c2coc3cc([O-])cc(O)c3c2=O)c1O; InChIKey KCUZCRLRQVRBBV-UHFFFAOYSA-M; synonyms 2',4',5,7-Tetrahydroxy-3'-(3,3-dimethylallyl)isoflavone; 3'-prenyl-5,7,2',4'-tetrahydroxyisoflavone; phaseoluteone; KEGG C10486; MetaCyc CPD-6643; reaction: DMAPP + 2'-Hydroxygenistein => PPi + Licoisoflavone A (rxn24436)
Prenyl caffeate (cpd07373): formula C14H16O4, charge 0, mass 248.0; SMILES CC(C)=CCOC(=O)/C=C/c1ccc(O)c(O)c1; InChIKey TTYOHMFLCXENHR-GQCTYLIASA-N; KEGG C10487
Purpureaside C (cpd07374): formula C35H46O20, charge 0, mass 786.0; SMILES C[C@@H]1O[C@@H](O[C@@H]2[C@@H](O)[C@H](OCCc3ccc(O)c(O)c3)O[C@H](CO[C@@H]3O[C@H](CO)[C@H](O)[C@H](O)[C@H]3O)[C@H]2OC(=O)/C=C/c2ccc(O)c(O)c2)[C@H](O)[C@H](O)[C@H]1O; InChIKey FSBUXLDOLNLABB-HSCIEKESSA-N; KEGG C10488
Safrole (cpd07376): formula C10H10O2, charge 0, mass 162.0; SMILES C=CCc1ccc2c(c1)OCO2; InChIKey ZMQAAUBTXCXRIC-UHFFFAOYSA-N; synonyms 5-allyl-1,3-benzodioxole; shikimole; KEGG C10490; MetaCyc CPD-21978
Lonchocarpenin (cpd07377): formula C27H27O6, charge -1, mass 447.0; SMILES COc1ccc(-c2c([O-])c3c(OC)c4c(c(CC=C(C)C)c3oc2=O)OC(C)(C)C=C4)cc1; InChIKey CCYKXDPVYWRNMH-UHFFFAOYSA-M; KEGG C10491
Salvianolic acid A (cpd07378): formula C26H21O10, charge -1, mass 493.0; SMILES O=C(/C=C/c1ccc(O)c(O)c1/C=C/c1ccc(O)c(O)c1)O[C@H](Cc1ccc(O)c(O)c1)C(=O)[O-]; InChIKey YMGFTDKNIWPMGF-UCPJVGPRSA-M; KEGG C10492
Sarisan (cpd07379): formula C11H12O3, charge 0, mass 192.0; SMILES C=CCc1cc2c(cc1OC)OCO2; InChIKey FYRHTIWFKXZWAD-UHFFFAOYSA-N; KEGG C10493
[6]-Shogaol (cpd07380): formula C17H24O3, charge 0, mass 276.0; SMILES CCCCC/C=C/C(=O)CCc1ccc(O)c(OC)c1; InChIKey OQWKEEOHDMUXEO-BQYQJAHWSA-N; synonyms 6-shogaol; Shogaol; KEGG C10494; MetaCyc CPD-13646
Lotisoflavan (cpd07381): formula C17H18O5, charge 0, mass 302.0; SMILES COc1cc(OC)c2c(c1)OCC(c1ccc(O)cc1O)C2; InChIKey ITRZCICEVGLQFO-UHFFFAOYSA-N; KEGG C10495
Sphagnum acid (cpd07382): formula C11H8O5, charge -2, mass 220.0; SMILES O=C([O-])/C=C(\CC(=O)[O-])c1ccc(O)cc1; InChIKey VOWYJJSQRYBVGK-VMPITWQZSA-L; KEGG C10496
Subaphyllin (cpd07383): formula C14H21N2O3, charge 1, mass 265.0; SMILES COc1cc(/C=C/C(=O)NCCCC[NH3+])ccc1O; InChIKey SFUVCMKSYKHYLD-FNORWQNLSA-O; synonyms Feruloylputrescine; KEGG C10497; reaction: Putrescine + Feruloyl-CoA <=> CoA + H+ + Subaphyllin (rxn16117)
Luteone (cpd07384): formula C20H16O6, charge -2, mass 354.0; SMILES CC(C)=CCc1c([O-])cc2occ(-c3ccc(O)cc3O)c(=O)c2c1[O-]; InChIKey MMPVAPMCVABQPS-UHFFFAOYSA-L; synonyms 3-(2,4-dihydroxyphenyl)-5,7-dihydroxy-6-(3-methyl-2-butenyl)-4H-1-benzopyran-4-one; 6-isopentenyl-2'-hydroxygenistein; KEGG C10498; MetaCyc CPD-6642; reaction: DMAPP + 2'-Hydroxygenistein => PPi + H+ + Luteone (rxn24248)
Suspensaside (cpd07385): formula C29H36O16, charge 0, mass 640.0; SMILES C[C@@H]1O[C@@H](OC[C@H]2O[C@@H](OCC(O)c3ccc(O)c(O)c3)[C@H](O)[C@@H](O)[C@@H]2OC(=O)/C=C/c2ccc(O)c(O)c2)[C@H](O)[C@H](O)[C@H]1O; InChIKey IAXBXCJUSPUULA-RHTWPPHESA-N; KEGG C10499